Enzyme: ceramide glucosyltransferase
EC 2.4.1.80
Class: Transferases > Glycosyltransferases > Hexosyltransferases
Systematic name: UDP-alpha-D-glucose:N-acylsphingosine beta-D-glucosyltransferase (configuration-inverting)
Also called: UDP-glucose:ceramide glucosyltransferase; ceramide:UDP-Glc glucosyltransferase; uridine diphosphoglucose-ceramide glucosyltransferase; ceramide:UDP-glucose glucosyltransferase; glucosylceramide synthase; UDP-glucose:N-acylsphingosine D-glucosyltransferase

[Reaction]
UDP-alpha-D-glucose + an N-acylsphingosine = UDP + a beta-D-glucosyl-N-acylsphingosine

[Reactions in KEGG]
UDP-D-glucose + N-Acylsphingosine <=> UDP + Glucosylceramide (R06275)
UDP-glucose + N-Acylsphingosine <=> UDP + Glucosylceramide (R01497)

[Substrates]
UDP-alpha-D-glucose; N-acylsphingosine

[Products]
UDP; beta-D-glucosyl-N-acylsphingosine

[Pathways]
Sphingolipid metabolism (map00600)
Metabolic pathways (map01100)

[Comment]
Sphingosine and dihydrosphingosine can also act as acceptors; CDP-glucose can act as donor.

[Orthologs]
ceramide glucosyltransferase (UGCG, K00720): human UGCG

[History]
EC 2.4.1.80 created 1976

[References]
Basu S et al. Enzymatic synthesis of glucocerebroside by a glucosyltransferase from embryonic chicken brain. J Biol Chem 248:1388-94 (1973) PMID:4631392
